Organism: Homo sapiens

Receptors in cell-cell communication lists:
- ITGAL (Integrin alpha-L): listed by CellChatDB (via LIANA), CellChatDB v2, CellPhoneDB v5, CellTalkDB, ConnectomeDB2025, EMBRACE (via LIANA), HPMR (via LIANA), LRdb, NicheNet v1, NicheNet v2, OmniPath ligrecextra, Ramilowski 2015, Raredon 2019, connectomeDB2020, iTALK; ICAM signalling; cell-cell contact; Adhesion by ICAM; ligand-receptor; plasma membrane ligand; literature supported; stimulation; Cell-cell adhesion; PMID 23602662, 14507735, 11353828, 15728350, 11786177, 16595626, 11279101, 12526797, 16189514, 22956999, 29997244, 16354667, 12208882
- IL2RA (Interleukin-2 receptor subunit alpha): listed by CellTalkDB, Cellinker (via LIANA), ConnectomeDB2025, EMBRACE (via LIANA), LIANA consensus, LRdb, NicheNet v1, NicheNet v2, OmniPath ligrecextra, Ramilowski 2015, connectomeDB2020, iTALK; plasma membrane ligand; literature supported; predicted; PMID 1976256
- ITGB2 (Integrin beta-2): listed by CellTalkDB, ConnectomeDB2025, EMBRACE (via LIANA), HPMR (via LIANA), LRdb, NicheNet v1, NicheNet v2, OmniPath ligrecextra, Ramilowski 2015, Raredon 2019, connectomeDB2020, iTALK; plasma membrane ligand; literature supported; stimulation; Cell-cell adhesion; PMID 14507735, 4062888, 7642561, 11279101, 11353828, 15728350, 16252253, 22996336, 9780171, 20187292, 16189514, 12208882, 10352278, 16354667
- SPN (Leukosialin): listed by CellChatDB (via LIANA), CellChatDB v2, CellPhoneDB v5, CellTalkDB, Cellinker (via LIANA), ConnectomeDB2025, ICELLNET v2, LIANA consensus, LRdb, NicheNet v1, NicheNet v2, connectomeDB2020; ICAM signalling; cell-cell contact; Adhesion by ICAM; adhesion-adhesion; plasma membrane ligand; predicted; PMID 1683685
- EGFR (Epidermal growth factor receptor): listed by CellTalkDB, Cellinker (via LIANA), EMBRACE (via LIANA), LIANA consensus, LRdb, NicheNet v1, NicheNet v2, OmniPath ligrecextra, Ramilowski 2015, iTALK; literature supported; predicted; stimulation; PMID 16799092, 17145710
- ITGAX (Integrin alpha-X): listed by CellTalkDB, ConnectomeDB2025, LRdb, NicheNet v1, NicheNet v2, OmniPath ligrecextra, Ramilowski 2015, Raredon 2019, connectomeDB2020, iTALK; plasma membrane ligand; literature supported; stimulation; Cell-cell adhesion; PMID 4062888, 30383833, 16252253, 7679388
- IL2RG (Cytokine receptor common subunit gamma): listed by CellTalkDB, Cellinker (via LIANA), LIANA consensus, LRdb, NicheNet v1, NicheNet v2, OmniPath ligrecextra, Ramilowski 2015, iTALK; literature supported; predicted; PMID 1976256, 16189514
- ITGAM (Integrin alpha-M): listed by CellTalkDB, ConnectomeDB2025, LRdb, NicheNet v1, NicheNet v2, OmniPath ligrecextra, Ramilowski 2015, connectomeDB2020, iTALK; plasma membrane ligand; literature supported; predicted; PMID 11073102, 9488691
- CAV1 (Caveolin-1): listed by CellTalkDB, EMBRACE (via LIANA), LIANA consensus, LRdb, OmniPath ligrecextra, Ramilowski 2015, iTALK; putative; PMID 32196115
- ITGAL+ITGB2: listed by Baccin 2019 (via LIANA), CellChatDB (via LIANA), CellChatDB v2, Cellinker (via LIANA), LIANA consensus, OmniPath ligrecextra; ICAM signalling; cell-cell contact; KEGG: hsa04514; PMID 10940895, 14507735, 23602662, 23418628
- ITGAX+ITGB2: listed by CellChatDB (via LIANA), CellChatDB v2, CellPhoneDB v5, Cellinker (via LIANA), ICELLNET v2, LIANA consensus; ICAM signalling; cell-cell contact; Adhesion by ICAM; ligand-receptor; Cell adhesion; PMID 16252253
- ITGAM+ITGB2: listed by CellChatDB (via LIANA), CellChatDB v2, Cellinker (via LIANA), LIANA consensus, OmniPath ligrecextra; ICAM signalling; cell-cell contact; KEGG: hsa04514; PMID 16252253, 11073102, 14507735, 9488691, 7642561, 11279101
- EZR (Ezrin): listed by Cellinker (via LIANA), NicheNet v2
- ITGB2+ITGAL: listed by CellPhoneDB v5, ICELLNET v2; Adhesion by ICAM; ligand-receptor; Cell adhesion; PMID 23418628, 10940895
- MSN (Moesin): listed by Cellinker (via LIANA), NicheNet v2
- MUC1 (Mucin-1): listed by CellTalkDB, LIANA consensus; PMID 22866263
- CDH5 (Cadherin-5): listed by NicheNet v2
- CSF2RB (Cytokine receptor common subunit beta): listed by NicheNet v1; predicted
- EDA2R (Tumor necrosis factor receptor superfamily member 27): listed by NicheNet v1; predicted
- ITGAD+ITGB2: listed by Baccin 2019 (via LIANA)
- ITGB2+ITGAM: listed by CellPhoneDB v5; Adhesion by ICAM; ligand-receptor
- VCAM1 (Vascular cell adhesion protein 1): listed by Cellinker (via LIANA)

Ligand: ICAM1
Protein name: Intercellular adhesion molecule 1